IBTK (Homo sapiens): relations recorded in PhosphoSitePlus

IBTK has its phosphorylation controlled by PRKCB [PMID 21482705, 23186163, 23749302, 24719451, 27251275].